Regulator: NR1D1 (nuclear receptor subfamily 1 group D member 1)
Organism: Homo sapiens
Source: CollecTRI2
Regulator class: DNA-binding transcription factor
Content: signed links from curated resources and from text mining of abstracts (ExTRI2); counts in brackets are statements of an increase or a decrease

Activated targets (34):
- SLC6A1 (solute carrier family 6 member 1): ExTRI2; PMID 33619249
- MAP1LC3A (microtubule associated protein 1 light chain 3 alpha): ExTRI2; PMID 35410572
- HSD17B3 (hydroxysteroid 17-beta dehydrogenase 3): ExTRI2; PMID 33297044
- SERPINA3 (serpin family A member 3): ExTRI2; PMID 28412351
- CCL5 (C-C motif chemokine ligand 5): ExTRI2 (2 up, 0 down); PMID 31805036, 37395684
- BGLAP (bone gamma-carboxyglutamate protein): ExTRI2; PMID 16765661
- UGT1A9 (UDP glucuronosyltransferase family 1 member A9): ExTRI2; PMID 32527940
- CXCL10 (C-X-C motif chemokine ligand 10): ExTRI2 (2 up, 0 down); PMID 31805036, 37395684
- CRX (cone-rod homeobox): GEREDB; PMID 15190009
- APOE (apolipoprotein E): ExTRI2; PMID 12954636
- SLC6A11 (solute carrier family 6 member 11): ExTRI2; PMID 33619249
- PTGS2 (prostaglandin-endoperoxide synthase 2): ExTRI2, GEREDB, NTNU Curated (2 up, 4 down); PMID 15733732, 15013753, 25648833
- ULK1 (unc-51 like autophagy activating kinase 1): ExTRI2; PMID 31059511
- CYP4A11 (cytochrome P450 family 4 subfamily A member 11): ExTRI2 (3 up, 1 down); PMID 34423788, 30555544
- BNIP3 (BCL2 interacting protein 3): ExTRI2; PMID 37762536
- CCL7 (C-C motif chemokine ligand 7): ExTRI2; PMID 18420193
- TREM2 (triggering receptor expressed on myeloid cells 2): ExTRI2; PMID 31800167
- CYP2E1 (cytochrome P450 family 2 subfamily E member 1): ExTRI2 (4 up, 0 down); PMID 36149338
- BMP6 (bone morphogenetic protein 6): ExTRI2; PMID 32998264
- DDIT3 (DNA damage inducible transcript 3): ExTRI2; PMID 27664470
- GJA1 (gap junction protein alpha 1): ExTRI2, NTNU Curated (2 up, 0 down); PMID 22549838
- CRY1 (cryptochrome circadian regulator 1): ExTRI2 (2 up, 0 down); PMID 12483227, 25122753, 34722605
- CLEC7A (C-type lectin domain containing 7A): ExTRI2; PMID 31800167
- SPP1 (secreted phosphoprotein 1): ExTRI2; PMID 14988426, 9869301
- CYP11A1 (cytochrome P450 family 11 subfamily A member 1): ExTRI2; PMID 33297044
- PRL (prolactin): ExTRI2; PMID 31244920
- ACSL4 (acyl-CoA synthetase long chain family member 4): ExTRI2; PMID 37805047
- GCG (glucagon): ExTRI2 (2 up, 0 down); PMID 23936124
- VEGFA (vascular endothelial growth factor A): ExTRI2 (2 up, 0 down); PMID 19966219, 31300350
- PTPRC (protein tyrosine phosphatase receptor type C): ExTRI2; PMID 31800167
- SOCS3 (suppressor of cytokine signaling 3): ExTRI2 (2 up, 0 down); PMID 34330232
- NRL (neural retina leucine zipper): GEREDB; PMID 15190009
- FMO5 (flavin containing dimethylaniline monoxygenase 5): ExTRI2 (2 up, 0 down); PMID 31515204
- CDKN1C (cyclin dependent kinase inhibitor 1C): ExTRI2; PMID 14671317

Repressed targets (97):
- ACLY (ATP citrate lyase): ExTRI2; PMID 29751019
- ACO2 (aconitase 2): ExTRI2; PMID 35880522, 37186681, 37186684
- ADIPOQ (adiponectin, C1Q and collagen domain containing): ExTRI2; PMID 25190567
- AFP (alpha fetoprotein): ExTRI2, NTNU Curated; PMID 11058961
- ALAS1 (5'-aminolevulinate synthase 1): ExTRI2; PMID 26102301, 20018698
- APOA1 (apolipoprotein A1): ExTRI2, NTNU Curated (1 up, 4 down); PMID 9748239
- APOA4 (apolipoprotein A4): ExTRI2; PMID 24311788
- APOC3 (apolipoprotein C3): ExTRI2, NTNU Curated (1 up, 10 down); PMID 12021280, 12454280, 17892483, 20889132
- APOC4 (apolipoprotein C4): ExTRI2; PMID 29751019
- ARG1 (arginase 1): ExTRI2 (0 up, 2 down); PMID 31016736
- ATG5 (autophagy related 5): ExTRI2 (0 up, 4 down); PMID 34936504
- BHMT (betaine--homocysteine S-methyltransferase): ExTRI2 (0 up, 3 down); PMID 31016736, 34393786, 32006903
- BMAL1 (basic helix-loop-helix ARNT like 1): ExTRI2, TRRUST, SIGNOR, GEREDB, NTNU Curated, DoRothEA_A (5 up, 45 down); PMID 21881539, 24577401, 20817722, 20446921, 20414452, 15312644, 21479263, 19341811 and 28 more
- BMP2 (bone morphogenetic protein 2): ExTRI2; PMID 25588874
- C4B (complement C4B (Chido/Rodgers blood group)): ExTRI2; PMID 33258449
- CBS (cystathionine beta-synthase): ExTRI2 (0 up, 3 down); PMID 31016736, 34393786, 32006903
- CCL2 (C-C motif chemokine ligand 2): ExTRI2, NTNU Curated (1 up, 8 down); PMID 24307731, 27143721, 18420193
- CCL21 (C-C motif chemokine ligand 21): ExTRI2; PMID 33676046
- CD86 (CD86 molecule): ExTRI2; PMID 32439175
- CDKN1A (cyclin dependent kinase inhibitor 1A): ExTRI2, GEREDB (0 up, 2 down); PMID 18086663, 8836172, 9826778
- CEBPB (CCAAT enhancer binding protein beta): ExTRI2; PMID 36419076
- CES2 (carboxylesterase 2): ExTRI2 (0 up, 2 down); PMID 29653076
- CHKA (choline kinase alpha): ExTRI2; PMID 26125130
- CLOCK (clock circadian regulator): ExTRI2, NTNU Curated, Pavlidis2021 (1 up, 10 down); PMID 21479263, 20534529, 22460952, 26564124, 34722605, 36757575, 37647292, 22562834 and 3 more
- CPS1 (carbamoyl-phosphate synthase 1): ExTRI2 (0 up, 2 down); PMID 31016736
- CRABP1 (cellular retinoic acid binding protein 1): ExTRI2; PMID 9369481
- CREB3L3 (cAMP responsive element binding protein 3 like 3): ExTRI2; PMID 34626126
- CTH (cystathionine gamma-lyase): ExTRI2 (0 up, 2 down); PMID 31016736
- CTNNB1 (catenin beta 1): ExTRI2 (0 up, 3 down); PMID 26597820, 36794491
- CYP19A1 (cytochrome P450 family 19 subfamily A member 1): ExTRI2 (1 up, 2 down); PMID 21586554, 34933195
- CYP7A1 (cytochrome P450 family 7 subfamily A member 1): ExTRI2, NTNU Curated (3 up, 5 down); PMID 17660447, 18565334, 29237721, 19721697, 33424933, 24421394
- DBP (D-box binding PAR bZIP transcription factor): ExTRI2 (1 up, 1 down); PMID 34936504, 20551177
- DRD3 (dopamine receptor D3): ExTRI2, NTNU Curated (2 up, 3 down); PMID 23429911
- EIF4EBP1 (eukaryotic translation initiation factor 4E binding protein 1): ExTRI2 (0 up, 2 down); PMID 37381169, 36794491
- ELOVL3 (ELOVL fatty acid elongase 3): ExTRI2; PMID 30862677, 17003504
- FABP7 (fatty acid binding protein 7): ExTRI2 (0 up, 6 down); PMID 24932636, 34056625, 26564124
- FASN (fatty acid synthase): ExTRI2; PMID 29751019
- FBXO32 (F-box protein 32): ExTRI2; PMID 30096135
- FGF21 (fibroblast growth factor 21): ExTRI2, GEREDB, NTNU Curated (0 up, 6 down); PMID 20018698, 23073827, 27455076, 34264867
- G6PC1 (glucose-6-phosphatase catalytic subunit 1): ExTRI2, NTNU Curated (1 up, 5 down); PMID 24311788, 19039140, 26556724
- GATA3 (GATA binding protein 3): ExTRI2 (0 up, 2 down); PMID 35596832
- GDF10 (growth differentiation factor 10): ExTRI2 (0 up, 3 down); PMID 26811051
- GDF15 (growth differentiation factor 15): ExTRI2 (0 up, 3 down); PMID 26811051
- HMGA2 (high mobility group AT-hook 2): ExTRI2 (0 up, 3 down); PMID 34795498
- IL10 (interleukin 10): ExTRI2 (0 up, 2 down); PMID 26390081
- IL1B (interleukin 1 beta): ExTRI2 (0 up, 2 down); PMID 34324866, 29277561, 30078232
- IL6 (interleukin 6): ExTRI2, NTNU Curated (2 up, 8 down); PMID 15013753, 15733732, 25401152, 26102301, 36311768, 36419076, 24560196
- IRF4 (interferon regulatory factor 4): ExTRI2; PMID 26363057
- KLB (klotho beta): ExTRI2; PMID 27002153
- LAMP1 (lysosome associated membrane protein 1): ExTRI2 (1 up, 1 down); PMID 26390081
- LOX (lysyl oxidase): ExTRI2 (0 up, 2 down); PMID 36948345, 36894533
- LPL (lipoprotein lipase): ExTRI2 (0 up, 2 down); PMID 22562834
- MAPK1 (mitogen-activated protein kinase 1): ExTRI2 (0 up, 2 down); PMID 36048349, 24307731
- MAPK14 (mitogen-activated protein kinase 14): ExTRI2; PMID 24307731
- MOS (MOS proto-oncogene, serine/threonine kinase): ExTRI2; PMID 14648874
- MPO (myeloperoxidase): ExTRI2; PMID 32819599
- MRLN (myoregulin): ExTRI2 (0 up, 2 down); PMID 35917173
- MTOR (mechanistic target of rapamycin kinase): ExTRI2; PMID 36794491
- MYOD1 (myogenic differentiation 1): ExTRI2 (0 up, 4 down); PMID 8614403, 9826778
- MYOG (myogenin): ExTRI2; PMID 8614403
- NFIL3 (nuclear factor, interleukin 3 regulated): ExTRI2 (1 up, 5 down); PMID 18565334, 33619249, 31244920, 24421394, 34242820, 31586012
- NLRP3 (NLR family pyrin domain containing 3): ExTRI2 (0 up, 4 down); PMID 30315268, 29277561, 35668454, 37524704
- NPAS2 (neuronal PAS domain protein 2): ExTRI2, SIGNOR, NTNU Curated (0 up, 6 down); PMID 20817722, 21479263, 21317191, 26564124, 25212631
- NPPB (natriuretic peptide B): ExTRI2; PMID 34057573
- NR1D1 (nuclear receptor subfamily 1 group D member 1): GOA, NTNU Curated (0 up, 5 down); PMID 17496157, 19341811, 8622974
- NR4A1 (nuclear receptor subfamily 4 group A member 1): ExTRI2 (1 up, 1 down); PMID 26556724, 9020856
- NR5A2 (nuclear receptor subfamily 5 group A member 2): ExTRI2; PMID 29237721, 21948943
- OTC (ornithine transcarbamylase): ExTRI2 (0 up, 2 down); PMID 31016736
- PARP1 (poly(ADP-ribose) polymerase 1): ExTRI2; PMID 28599788
- PCK1 (phosphoenolpyruvate carboxykinase 1): ExTRI2, NTNU Curated (0 up, 7 down); PMID 24311788, 30639375, 26556724, 24415752
- PDK4 (pyruvate dehydrogenase kinase 4): ExTRI2; PMID 22698918
- PER1 (period circadian regulator 1): ExTRI2 (0 up, 2 down); PMID 30028550, 30326159
- PER2 (period circadian regulator 2): ExTRI2 (0 up, 3 down); PMID 34936504, 30028550, 30326159
- PLAT (plasminogen activator, tissue type): ExTRI2; PMID 32657780
- POU5F1 (POU class 5 homeobox 1): ExTRI2 (0 up, 2 down); PMID 16166633, 11702949
- PPARG (peroxisome proliferator activated receptor gamma): GEREDB; PMID 18227153
- PPARGC1A (PPARG coactivator 1 alpha): ExTRI2, GEREDB (1 up, 3 down); PMID 19710360, 16213225, 26102301
- REG1B (regenerating family member 1 beta): ExTRI2; PMID 33676046
- RELA (RELA proto-oncogene, NF-kB subunit): ExTRI2; PMID 30315268
- RORA (RAR related orphan receptor A): ExTRI2; PMID 9510031
- RORC (RAR related orphan receptor C): GEREDB; PMID 9543393
- RPIA (ribose 5-phosphate isomerase A): ExTRI2; PMID 34117285
- RXRG (retinoid X receptor gamma): ExTRI2; PMID 28911178
- SERPINE1 (serpin family E member 1): ExTRI2, NTNU Curated (0 up, 3 down); PMID 16968709, 19887897, 26692477, 32657780
- STAR (steroidogenic acute regulatory protein): ExTRI2 (2 up, 6 down); PMID 33957581, 22425774, 37552055, 33297044
- TFEB (transcription factor EB): ExTRI2; PMID 26390081
- TH (tyrosine hydroxylase): ExTRI2 (0 up, 3 down); PMID 24552589, 29449373, 35322351, 11299318
- TKT (transketolase): ExTRI2; PMID 34117285
- TLR4 (toll like receptor 4): HTRI, GOA, NTNU Curated (0 up, 2 down); PMID 18511497
- TNF (tumor necrosis factor): ExTRI2; PMID 24355794
- TNFAIP3 (TNF alpha induced protein 3): ExTRI2 (2 up, 1 down); PMID 28977843, 26200012, 25190567
- TNFRSF11B (TNF receptor superfamily member 11b): ExTRI2; PMID 26453621
- TPH2 (tryptophan hydroxylase 2): ExTRI2; PMID 37537215
- TRIM63 (tripartite motif containing 63): ExTRI2; PMID 30096135
- TSC1 (TSC complex subunit 1): ExTRI2; PMID 33285244
- TSHB (thyroid stimulating hormone subunit beta): ExTRI2, NTNU Curated; PMID 24794873, 28911178
- UCP1 (uncoupling protein 1): ExTRI2 (1 up, 3 down); PMID 18238829, 29715048, 24162845

Targets with no sign in the literature, given a negative sign by the database's default rules (40):
- NR0B2 (nuclear receptor subfamily 0 group B member 2): ExTRI2; PMID 18565334
- THRA (thyroid hormone receptor alpha): ExTRI2; PMID 8614403, 15767343, 12231529, 11705861
- BMP4 (bone morphogenetic protein 4): ExTRI2; PMID 25588874
- CACNA1C (calcium voltage-gated channel subunit alpha1 C): ExTRI2; PMID 25238857
- BCL2 (BCL2 apoptosis regulator): ExTRI2; PMID 17655826
- CKM (creatine kinase, M-type): ExTRI2; PMID 9020856
- NUPR1 (nuclear protein 1, transcriptional regulator): ExTRI2, NTNU Curated; PMID 21408158
- CREB3L1 (cAMP responsive element binding protein 3 like 1): ExTRI2; PMID 29311806
- JAG1 (jagged canonical Notch ligand 1): ExTRI2; PMID 30930165
- IGFBP1 (insulin like growth factor binding protein 1): ExTRI2; PMID 36419076
- UGT1A1 (UDP glucuronosyltransferase family 1 member A1): ExTRI2; PMID 1657988
- FABP3 (fatty acid binding protein 3): ExTRI2; PMID 34056625
- IL21 (interleukin 21): ExTRI2; PMID 31509749
- FABP5 (fatty acid binding protein 5): ExTRI2; PMID 34056625
- CNP (2',3'-cyclic nucleotide 3' phosphodiesterase): ExTRI2; PMID 8390968
- CYP21A2 (cytochrome P450 family 21 subfamily A member 2): ExTRI2; PMID 8380897
- NOS1 (nitric oxide synthase 1): ExTRI2; PMID 12456803
- RARRES2 (retinoic acid receptor responder 2): ExTRI2, NTNU Curated; PMID 21408158
- BRCA1 (BRCA1 DNA repair associated): ExTRI2; PMID 8460640, 9845764, 10815696
- FGF23 (fibroblast growth factor 23): ExTRI2; PMID 33853949
- IL18 (interleukin 18): ExTRI2; PMID 29277561
- IGFBP4 (insulin like growth factor binding protein 4): ExTRI2; PMID 7507078
- NR2C1 (nuclear receptor subfamily 2 group C member 1): ExTRI2; PMID 21408158
- NFE2L2 (NFE2 like bZIP transcription factor 2): ExTRI2; PMID 35176707
- CAT (catalase): ExTRI2; PMID 35176707
- INSIG2 (insulin induced gene 2): ExTRI2; PMID 32292967
- NR1I3 (nuclear receptor subfamily 1 group I member 3): ExTRI2; PMID 26831808
- ACOT4 (acyl-CoA thioesterase 4): ExTRI2; PMID 35839302
- DLL4 (delta like canonical Notch ligand 4): ExTRI2; PMID 30930165
- FUS (FUS DNA/RNA binding protein): ExTRI2; PMID 30338063
- XDH (xanthine dehydrogenase): ExTRI2; PMID 29101234
- MDH1 (malate dehydrogenase 1): ExTRI2; PMID 20160030
- TRRAP (transformation/transcription domain associated protein): ExTRI2; PMID 10753970
- ME1 (malic enzyme 1): ExTRI2; PMID 20160030
- NR4A3 (nuclear receptor subfamily 4 group A member 3): ExTRI2; PMID 36293311
- RCVRN (recoverin): ExTRI2, NTNU Curated; PMID 21408158
- PDE8A (phosphodiesterase 8A): ExTRI2; PMID 21408158
- SOD1 (superoxide dismutase 1): ExTRI2; PMID 35176707
- RGR (retinal G protein coupled receptor): ExTRI2, NTNU Curated; PMID 21408158
- AR (androgen receptor): ExTRI2; PMID 22761936
